H2 can protect H9c2 cells from H/R injury by inhibiting the Wnt/CX3CR1 signaling pathway
H2 protects H9c2 cells from hypoxia/reoxygenation injury by inhibiting the Wnt/CX3CR1 signaling pathway. Jingsheng Wang, et al. Med Gas Res. 2025;15(2). PMC11918467, F6

H2 can protect H9c2 cells from H/R injury by inhibiting the Wnt/CX3CR1 signaling pathway.H2 can protect H9c2 cells from H/R injury, and its mechanism may involve inhibiting the activated Wnt/CX3CR1 signaling pathway and blocking oxidative stress, inflammatory cytokines, and inflammation-related factors. H2 inhibits H/R injury, alleviates morphological damage to H9c2 cells, and reduces the production of LDH. H2 can increase the activity of CAT, SOD, and GPx and reduce the production of MDA. H2 reduces the protein expression levels of IL-6, HMGB1, TNF-α, and TLR4 after H/R injury in H9c2 cells while also reducing the protein expression levels of β-catenin, GSK-3β, APC, Wnt, and CX3CR1. Created with Photoshop (CS6). APC: Adenomatous polyposis coli; CAT: catalase; CX3CR1: chemokine C-X3-C-motif receptor 1; GPx: glutathione peroxidase; GSK-3β: glycogen synthase kinase-3 beta; H/R: hypoxia/reoxygenation; H2: hydrogen; HMGB1: high-mobility group box 1; IL-6: interleukin-6; LDH: lactate dehydrogenase; MDA: malondialdehyde; SOD: superoxide dismutase; TLR4: Toll-like receptor 4; TNF-α: tumor necrosis factor-alpha

Possible Homo sapiens genes, matched automatically to the figure's text: TLR4, CX3CR1, HMGB1, CAT, APC, CTNNB1
